Text mining of the figure suggests these Homo sapiens genes: RPS29, RPS17, RPL9, RPL17, EPO, STAM, RPL26, RPL34, RPS7, RPS25, RPS13, CAT, GCK, FAS, DAXX, CD14

Caption: Examples of pathways shared by a signature hub from the Wang dataset and a signature hub from the Desmedt dataset. (a) JAK-STAT signaling pathway; (b) Ribosome complex; (c) MAPK signaling pathway. The yellow and red colors represent proteins (both hubs and their neighbors) identified from the Wang and Desmedt datasets, respectively. The orange colors represent the overlapped neighbors of these two hub proteins. Please see the main text for detailed explanation.
Paper: Multi-level reproducibility of signature hubs in human interactome for breast cancer metastasis. Chen Yao, et al. BMC Syst Biol. 2010;4:151-151. PMC2990745, F1
Pathway figure: Examples of pathways shared by a signature hub from the Wang dataset and a signature hub from the Desmedt dataset
